MNXR124343: acetyl-CoA acyltransferase (tetracosanoyl-CoA), peroxisomal

Reaction: tetracosanoyl-CoA + acetyl-CoA = CoA + 3-Oxohexacosyl-CoA
Not balanced or not checked.
Compounds:
- tetracosanoyl-CoA (MNXM1104012; chebi:65052), C45H78N7O17P3S, charge -4, SMILES CCCCCCCCCCCCCCCCCCCCCCCC(=O)SCCNC(=O)CCNC(=O)[C@H](O)C(C)(C)COP(=O)([O-])OP(=O)([O-])OC[C@H]1O[C@@H](N2C=NC3=C2N=CN=C3N)[C@H](O)[C@@H]1OP(=O)([O-])[O-]
- acetyl-CoA (MNXM1104266; chebi:57288), C23H34N7O17P3S, charge -4, SMILES CC(=O)SCCNC(=O)CCNC(=O)[C@H](O)C(C)(C)COP(=O)([O-])OP(=O)([O-])OC[C@H]1O[C@@H](N2C=NC3=C2N=CN=C3N)[C@H](O)[C@@H]1OP(=O)([O-])[O-]
- CoA (MNXM727276; chebi:57287), C21H32N7O16P3S, charge -4, SMILES CC(C)(COP(=O)([O-])OP(=O)([O-])OC[C@H]1O[C@@H](N2C=NC3=C2N=CN=C3N)[C@H](O)[C@@H]1OP(=O)([O-])[O-])[C@@H](O)C(=O)NCCC(=O)NCCS
- 3-Oxohexacosyl-CoA (MNXM734932; seedM:cpd15207)

The same reaction in each source database:
- ModelSEED rxn09480 (acetyl-CoA acyltransferase (tetracosanoyl-CoA), peroxisomal; ACACT9p; acetyl-CoA acyltransferase (tetracosanoyl-CoA)): CoA + 3-Oxohexacosyl-CoA = Acetyl-CoA + H+ + Lignoceroyl-CoA
